Compound: Bromobenzene
KEGG compound C11036

[Properties]
* Formula: C6H5Br
* Exact mass: 155.9575
* Mol weight: 157.01

[Reactions]
* Bromobenzene + NADPH + Oxygen + H+ <=> Bromobenzene-3,4-oxide + NADP+ + H2O (R07066, EC 1.14.14.-)
* Bromobenzene + NADPH + Oxygen + H+ <=> Bromobenzene-2,3-oxide + NADP+ + H2O (R07068, EC 1.14.14.-)

[Pathways]
* Metabolism of xenobiotics by cytochrome P450 (map00980)

[Cross-references]
* CAS: 108-86-1
* PubChem: 13219
* ChEBI: 3179
* J-GLOBAL: J2.867C
